EC 3.4.21.32: brachyurin

Other names: collagenolytic protease
Class: Hydrolases (EC 3.-.-.-) > Acting on peptide bonds (peptidases) (EC 3.4.-.-) > Serine endopeptidases (EC 3.4.21.-)
Reaction catalysed:
- Hydrolysis of proteins, with broad specificity for peptide bonds. Native collagen is cleaved about 75% of the length of the molecule from the N-terminus. Low activity on small molecule substrates of both trypsin and chymotrypsin
Comments:
- From hepatopancreas of the fiddler crab (Uca pugilator).
- Other serine endopeptidases that degrade collagen, but are not listed separately here, include a second endopeptidase from U.pugilator, digestive enzymes from other decapod crustacea, and an enzyme from the fungus Entomophthora coronata.
- Belongs to peptidase family S1.

Swiss-Prot proteins (9 in 4 organisms):
- Carcinus maenas (Common shore crab) (Green crab): P81609
- Chionoecetes opilio (Atlantic snow crab) (Cancer opilio): P34153, P34154, P34155
- Leptuca pugilator (Atlantic sand fiddler crab) (Uca pugilator): P00771
- Paralithodes camtschaticus (Red king crab) (Maja camtschatica): P20731, P20732, P20733, P20734
